Organism: Homo sapiens
General function: Involved in calcium ion binding
Specific function: Regulatory light chain of myosin. Does not bind calcium

Associated metabolites:
Calcium

Gene Ontology:
Function: ion binding; cation binding; metal ion binding; binding; calcium ion binding

References:
PMID 15489334, PMID 2304459, PMID 2602161

Protein: Myosin light chain 6B (gene MYL6B, UniProt P14649, HMDBP07825, locus 12q13.13); also called MLC1sa, Myosin light chain 1 slow-twitch muscle A isoform, Smooth muscle and nonmuscle myosin light chain alkali 6B